MNXR169091: reaction in the MetaNetX namespace

Reaction: a guanosine in 21S rRNA (MNXM1090391) + S-adenosyl-L-methionine (MNXM1363767) = a 2'-O-methylguanosine in 21S rRNA (MNXM1090392) + S-adenosyl-L-homocysteine (MNXM1102167)
Not balanced or not checked.

The same reaction in each source database:
- Rhea 47772: a guanosine in 21S rRNA + S-adenosyl-L-methionine = a 2'-O-methylguanosine in 21S rRNA + S-adenosyl-L-homocysteine + H(+)
